Mannose Metabolism (SMP0002315, PW002391)

Organism: Saccharomyces cerevisiae
Category: Metabolite Pathway / Metabolic

Steps:
1. D-Mannose + Adenosine triphosphate => Adenosine diphosphate + Mannose 6-phosphate + Hydrogen Ion; catalysed by Fructokinase (HXK2, HXK1)
2. Mannose 6-phosphate => β-D-Fructose 6-phosphate; catalysed by mannose-6-phosphate isomerase (PMI40); EC 5.3.1.8
3. Mannose 6-phosphate => D-Mannose 1-phosphate; catalysed by phosphomannomutase (SEC53); EC 5.4.2.8
4. Guanosine diphosphate + Hydrogen Ion + D-Mannose 1-phosphate => Guanosine diphosphate mannose + Phosphate

Linked pathways:
Glycolysis I (SMP0002312) via β-D-Fructose 6-phosphate

Proteins:
Hexokinase 2 (HXK2, P04807); Hexokinase I (HXK1, P04806); phosphomannomutase (SEC53, P07283); mannose-6-phosphate isomerase (PMI40, P29952)

Metabolites:
Adenosine diphosphate; Adenosine triphosphate; D-Mannose; D-Mannose 1-phosphate; Guanosine diphosphate; Guanosine diphosphate mannose; Hydrogen Ion; Mannose 6-phosphate; Phosphate; β-D-Fructose 6-phosphate

Summary:
Mannose is metabolized through the phosphorylation of mannose by a mannokinase resulting in a D-mannopyranose 6-phosphate. The latter compound is isomerized into a B-D-fructofuranose 6-phosphate which can either be incorporated into glycolysis or it can be further be metabolized into a mannose 1-phosphate through a phosphomannomutase. Mannose 1-phosphate then react with a gdp and a hydrogen ion to produce GDP-alpha-D-mannose

References:
PMID 2678101, PMID 6989607, PMID 17248750, PMID 3908224, PMID 3003701, PMID 7670463, PMID 3905511, PMID 8972578, PMID 1377774, PMID 9169868, PMID 24374639, PMID 3905826, PMID 15087486